ecdysteroid metabolism (arthropods) (MetaCyc pathway; reactions matched in BKMS-react)

- ecdysone oxidase (EC 1.1.3.16): ecdysone + O2 = 3-dehydroecdysone + H2O2
   note: natural substrates
   ids: KEGG R02373; MetaCyc ECDYSONE-OXIDASE-RXN; BRENDA BR36734,BS257523
-  (EC 1.14.14): 20-hydroxyecdysone + reduced [NADPH-hemoprotein reductase] + dioxygen = 20-hydroxyecdysonate + oxidized [NADPH-hemoprotein reductase] + H2O + H+
   note: This reaction is represented as a composite reaction that is composed of the three sub-reactions shown below it. As indicated in the sub-reactions, the monooxygenase reaction mechanism was proposed to proceed via 26-hydroxylation of |FRAME: CPD-276| to form |FRAME: CPD-15601|, oxidation of the latter compound to a putative aldehyde intermediate |FRAME: CPD-15603|, and further oxidation of the aldehyde to |FRAME: CPD-15602| (20-hydroxyecdysonic acid) |CITS: [20932968][8037696]|. The reaction equations are drawn by analogy with |FRAME: RXN-13713 "EC 1.14.13.15"|.; natural substrates, generic, protein
   ids: MetaCyc RXN-14736
-  (EC 1.1.1): 3-dehydroecdysone + NADPH + H+ = 3-epiecdysone + NADP+
   note: natural substrates
   ids: MetaCyc RXN-14743
-  (EC 2.7.1): ecdysteroid + ATP = ecdysteroid 22-phosphate + ADP + H+
   note: natural substrates, generic
   ids: MetaCyc RXN-14733
-  (EC 3.1.3): ecdysteroid 22-phosphate + H2O = ecdysteroid + phosphate
   note: natural substrates, generic
   ids: MetaCyc RXN-14734
Gene names in square brackets are Swiss-Prot proteins with that EC number.